Dihydrotestosterone
Chrysemys picta, Comparative Toxicogenomics Database, MeSH D013196

Interactions in context:
- Dihydrotestosterone binds to and results in increased activity of AR protein (PMID 33049310)
